Pathway figure: Overview of the heme biosynthetic pathway
Paper: Emerging Roles in the Biogenesis of Cytochrome c Oxidase for Members of the Mitochondrial Carrier Family. Oluwaseun B. Ogunbona, et al. Front Cell Dev Biol. 2019;7:3. PMC6365663, F2
Possible Homo sapiens genes, matched automatically to the figure's text: SLC25A28, SLC25A37, SLC25A38

Caption: Overview of the heme biosynthetic pathway. Three known MCF members are involved in heme biosynthesis. Following its transport into the matrix by Hem25p/SLC25A38, glycine is condensed with succinyl-CoA by ALA synthase to form δ-aminolevulinic acid. The next four steps of the heme biosynthetic pathway occur in the cytosol. The identity of the protein, which may be a MCF member, that mediates the transport of δ-aminolevulinic acid across the inner membrane has not been determined. The active sites of coproporphyrinogen III oxidase and Protoporphyrinogen oxidase face the intermembrane space. In contrast, the final step in the heme biosynthetic pathway occurs in the matrix and is catalyzed by ferrochelatase. The identity of the protein, which may be a MCF member, that transports protoporphyrin IX to the matrix has not been determined. Ferrochelatase incorporates iron (Fe), transported into the matrix by the mitoferrins SLC25A28 and SLC25A37, into protoporphyrin IX to produce heme.
